RHEA:16553: aldehydo-D-ribose 5-phosphate + L-lysyl-[protein] = N(6)-(5-O-phospho-D-ribulosyl)-L-lysyl-[protein] + H2O

Left side:
- aldehydo-D-ribose 5-phosphate [aldehydo-D-ribose 5-phosphate(2−)]: CHEBI:58273; formula C5H9O8P, charge -2; SMILES O=C[C@H](O)[C@H](O)[C@H](O)COP(=O)([O-])[O-]
- L-lysyl-[protein]: GENERIC:9752; reactive part L-lysine residue (CHEBI:29969)
Right side:
- N(6)-(5-O-phospho-D-ribulosyl)-L-lysyl-[protein]: GENERIC:15792; reactive part N(6)-(5-O-phospho-D-ribulosyl)-L-lysine residue (CHEBI:144589)
- H2O [water]: CHEBI:15377; formula H2O, charge 0; SMILES O
Reaction SMILES (left to right): O=C[C@H](O)[C@H](O)[C@H](O)COP(=O)([O-])[O-].*N[C@@H](CCCC[NH3+])C(*)=O>>*N[C@@H](CCCC[NH2+]CC(=O)[C@H](O)[C@H](O)COP(=O)([O-])[O-])C(*)=O.[H]O[H]
Status: approved, chemically balanced.
Comment: This reaction is a spontaneous Maillard reaction.

Literature: PMID:17472574, PMID:15705060
